MCC (mutated in colorectal cancers)
Signalling relations curated in SPIKE. Organism: Homo sapiens.

Interacts with: DDOST (Y2H) [PMID 17145710]; CYCS (Y2H) [PMID 17145710]; MAPRE1 (Y2H) [PMID 17145710]; CLTC (Y2H) [PMID 17145710, 17353931]; ECH1 (Y2H) [PMID 17145710]; GNB1 (Y2H) [PMID 17145710]; MCM4 (Y2H) [PMID 17145710]; MCM3 (Y2H) [PMID 17145710]; MCM6 (Y2H) [PMID 17145710]; MCM7 (Y2H) [PMID 17145710]; MCM5 (Y2H) [PMID 17145710]; ACOT13 (Y2H) [PMID 17145710]; MRPL58 (Y2H) [PMID 17145710]; MARS1 (Y2H) [PMID 17145710, 17353931]; GCLM (Y2H) [PMID 17145710]; AHCY (Y2H) [PMID 17145710]; EIF3H (Y2H) [PMID 17145710]; LRPPRC (Y2H) [PMID 17145710]; CS (Y2H) [PMID 17145710]; TARS1 (Y2H) [PMID 17145710, 17353931]; TBCA (Y2H) [PMID 17145710]; STRN (Y2H) [PMID 17145710, 17353931]; COPB2 (Y2H) [PMID 17145710]; LRRC59 (Y2H) [PMID 17145710]; SUPT16H (Y2H) [PMID 17145710]
Interacts with: TFRC (Y2H) [PMID 17145710]; MOB4 (Y2H) [PMID 17145710]; SNRPB2 (Y2H) [PMID 17145710]; SAR1A (Y2H) [PMID 17145710]; DNM2 (Y2H) [PMID 17145710]; UGGT1 (Y2H) [PMID 17145710]; HSPA4L (Y2H) [PMID 17145710]; GAPDH (Y2H) [PMID 17145710]; ACACA (Y2H) [PMID 17145710]; SSRP1 (Y2H) [PMID 17145710]; ELP1 (Y2H) [PMID 17145710]; CACYBP (Y2H) [PMID 17145710]; MRPL14 (Y2H) [PMID 17145710]; AK2 (Y2H) [PMID 17145710]; CNBP (Y2H) [PMID 17145710]; CBR1 (Y2H) [PMID 17145710, 17353931]; TPM2 (Y2H) [PMID 17145710]; TKT (Y2H) [PMID 17145710]; TUFM (Y2H) [PMID 17145710]; TSN (Y2H) [PMID 17145710]; TPP2 (Y2H) [PMID 17145710]; TPM3 (Y2H) [PMID 17145710, 17353931]; MMS19 (Y2H) [PMID 17145710]; PNPT1 (Y2H) [PMID 17145710]; PSME3 (Y2H) [PMID 17145710, 17353931]
Interacts with: TSFM (Y2H) [PMID 17145710]; SMC4 (Y2H) [PMID 17145710]; ALK (Y2H) [PMID 17145710]; SEC63 (Y2H) [PMID 17145710]; AIMP1 (Y2H) [PMID 17145710]; REXO2 (Y2H) [PMID 17145710]; PDCD6IP (Y2H) [PMID 17145710]; ACAT1 (Y2H) [PMID 17145710]; ANXA2 (Y2H) [PMID 17145710]; PUS7 (Y2H) [PMID 17145710]; NUP155 (Y2H) [PMID 17145710]; RASAL2 (Y2H) [PMID 17145710]; NPEPPS (Y2H) [PMID 17145710]; MAP2K2 (Y2H) [PMID 17145710]; CLIC4 (Y2H) [PMID 17145710]; KCTD12 (Y2H) [PMID 17145710]; SDHB (Y2H) [PMID 17145710]; SNRNP200 (Y2H) [PMID 17145710, 17353931]; SCRIB [PMID 19555689]; DFFA (Y2H) [PMID 17145710, 17353931]; CUL2 (Y2H) [PMID 17145710]; PDCD5 (Y2H) [PMID 17145710]; UBE2M (Y2H) [PMID 17145710]; PHB2 (Y2H) [PMID 17145710]; SF3B6 (Y2H) [PMID 17145710]
Interacts with: PSMD6 (Y2H) [PMID 17145710]; MLEC (Y2H) [PMID 17145710]; PTGES3 (Y2H) [PMID 17145710]; TMED2 (Y2H) [PMID 17145710]; FKBP3 (Y2H) [PMID 17145710]; EPRS1 (Y2H) [PMID 17145710, 17353931]; ATP6V1E1 (Y2H) [PMID 17145710]; STRIP1 (IP) [PMID 17353931]; MSH6 (Y2H) [PMID 17145710]; PSMD14 (Y2H) [PMID 17145710]; EIF4H (Y2H) [PMID 17145710]; DRG1 (Y2H) [PMID 17145710]; PYCR2 (Y2H) [PMID 17145710]; BCAS2 (Y2H) [PMID 17145710]; PSPC1 (Y2H) [PMID 17145710]; APEH (Y2H) [PMID 17145710]; HPRT1 (Y2H) [PMID 17145710, 17353931]; CDK4 (Y2H) [PMID 17145710]; STRN4 (Y2H) [PMID 17145710, 17353931]; RHOC (Y2H) [PMID 17145710]; RPS3A (Y2H) [PMID 17145710]; RPS6KA3 (Y2H) [PMID 17145710]; RPS14 (Y2H) [PMID 17145710]; OAT (Y2H) [PMID 17145710]; RRM1 (Y2H) [PMID 17145710]
Interacts with: APRT (Y2H) [PMID 17145710]; NFKBIB (Y2H) [PMID 14743216, 17145710]; CUL1 (Y2H) [PMID 17145710]; PNP (Y2H) [PMID 17145710]; EEF1D (Y2H) [PMID 17145710]; PFDN2 (Y2H) [PMID 17145710]; PFAS (Y2H) [PMID 17145710, 17353931]; PFKM (Y2H) [PMID 17145710]; PDHB (Y2H) [PMID 17145710]; PFKP (Y2H) [PMID 17145710, 17353931]; PAFAH1B2 (Y2H) [PMID 17145710]; COPS6 (Y2H) [PMID 17145710]; CAPZA1 (Y2H) [PMID 17145710]; ACAT2 (Y2H) [PMID 17145710]; CUTA (Y2H) [PMID 17145710]; PCMT1 (Y2H) [PMID 17145710]; PCNA (Y2H) [PMID 17145710]; PCBP3 (Y2H) [PMID 17145710]; EIF6 (Y2H) [PMID 17145710]; AKR1B1 (Y2H) [PMID 17145710]; STOML2 (Y2H) [PMID 17145710]; STRN3 (Y2H) [PMID 17145710, 17353931]; TMX1 (Y2H) [PMID 17145710]; CDKN2A (Y2H) [PMID 17145710]; APEX1 (Y2H) [PMID 17145710]
Interacts with: LTA4H (Y2H) [PMID 17145710, 17353931]; GOLGA4 (Y2H) [PMID 17145710]; CLIC1 (Y2H) [PMID 17145710]; PPIB (Y2H) [PMID 17145710]; PPP2R1A (Y2H) [PMID 17145710, 17353931]; PPP2CB (Y2H) [PMID 17145710]; EIF3A (Y2H) [PMID 17145710, 17353931]; MRPS16 (Y2H) [PMID 17145710]; EZR (Y2H) [PMID 17145710, 17353931]; RAB1B (Y2H) [PMID 17145710]; GRB2 (Y2H) [PMID 17145710]; NAA10 (Y2H) [PMID 17145710]; MTHFD1 (Y2H) [PMID 17145710, 17353931]; PSMD13 (Y2H) [PMID 17145710]; MSH2 (Y2H) [PMID 17145710]; PSMA3 (Y2H) [PMID 17145710]; PSMA1 (Y2H) [PMID 17145710]; PSMB3 (Y2H) [PMID 17145710]; PSMA6 (Y2H) [PMID 17145710]; PSMA7 (Y2H) [PMID 17145710]; PSMD2 (Y2H) [PMID 17145710, 17353931]; PSMD8 (Y2H) [PMID 17145710]; RAP1B (Y2H) [PMID 17145710]; RANBP1 (Y2H) [PMID 17145710]; RAD23B (IP) [PMID 16713569]
Interacts with: STK24 (Y2H) [PMID 17145710, 17353931]; TAGLN2 (Y2H) [PMID 17145710]; CSNK1E (Y2H) [PMID 17145710, 17353931]; RAB2A (Y2H) [PMID 17145710]; LETM1 (Y2H) [PMID 17145710]; SEPTIN2 (Y2H) [PMID 17145710]; NASP (Y2H) [PMID 17145710]; MRM3 (Y2H) [PMID 17145710]; SNX3 (Y2H) [PMID 17145710]; MYH10 (Y2H) [PMID 17145710, 17353931]; RPL24 (Y2H) [PMID 17145710]; CSNK1D (Y2H) [PMID 17145710, 17353931]; RPL23A (Y2H) [PMID 17145710]; EIF2B1 (Y2H) [PMID 17145710]; C11orf58 (Y2H) [PMID 17145710]; CCNA1 (Y2H) [PMID 17145710, 17353931]; DUSP3 (Y2H) [PMID 17145710]; SFXN1 (Y2H) [PMID 17145710]; ESD (Y2H) [PMID 17145710]; SYMPK (Y2H) [PMID 17145710]; GNPDA1 (Y2H) [PMID 17145710]; NAA15 (Y2H) [PMID 17145710]; GANAB (Y2H) [PMID 17145710]; FABP5 (Y2H) [PMID 17145710]; TP53RK (Y2H) [PMID 17145710]
Interacts with: GSPT1 (Y2H) [PMID 17145710]; RAB7A (Y2H) [PMID 17145710]; CRYZ (Y2H) [PMID 17145710]; HYOU1 (Y2H) [PMID 17145710]; VPS35 (Y2H) [PMID 17145710, 17353931]; DDX21 (Y2H) [PMID 17145710]; PAICS (Y2H) [PMID 17145710, 17353931]; CMPK1 (Y2H) [PMID 17145710]; CSDE1 (Y2H) [PMID 17145710]; VHL (Y2H) [PMID 17145710, 17353931]; VCP (Y2H) [PMID 17145710, 17353931]; VDAC1 (Y2H) [PMID 17145710, 17353931]; CAPZB (Y2H) [PMID 17145710]; VARS1 (Y2H) [PMID 17145710]; UCHL1 (Y2H) [PMID 17145710]; PGRMC1 (Y2H) [PMID 17145710]; COMT (Y2H) [PMID 17145710]; NUDT21 (Y2H) [PMID 17145710]; WDR5 (Y2H) [PMID 17145710]; MAP3K3 (Y2H) [PMID 14743216, 17145710]; NUDT5 (Y2H) [PMID 17145710]; PDCD10 (Y2H) [PMID 17145710, 17353931]; EIF3I (Y2H) [PMID 17145710]; EEF1B2 (Y2H) [PMID 17145710]; DCUN1D1 (Y2H) [PMID 17145710]
Interacts with: ECHS1 (Y2H) [PMID 17145710]; FHL1 (Y2H) [PMID 17145710]; EIF3D (Y2H) [PMID 17145710]; IARS1 (IP) [PMID 17353931]; ERP29 (Y2H) [PMID 17145710]; EIF3F (Y2H) [PMID 17145710]; ETFA (Y2H) [PMID 17145710]; KRT18 (Y2H) [PMID 17145710, 17353931]; EIF4G1 (Y2H) [PMID 17145710]; KATNAL2 (Y2H) [PMID 17145710]